CMP-3-deoxy-D-manno-octulosonate biosynthesis in Anaeromyxobacter sp. (strain K)

Class: Nucleotide-sugar biosynthesis

Sub-pathway: CMP-3-deoxy-D-manno-octulosonate from 3-deoxy-D-manno-octulosonate and CTP
Step 1 of 1: 3-deoxy-manno-octulosonate cytidylyltransferase, gene kdsB (AnaeK_4306), UniProt B4UIT7, EC 2.7.7.38
  3-deoxy-alpha-D-manno-oct-2-ulosonate + CTP = CMP-3-deoxy-beta-D-manno-octulosonate + diphosphate [RHEA:23448]
  Location: Cytoplasm
  Function: Activates KDO (a required 8-carbon sugar) for incorporation into bacterial lipopolysaccharide in Gram-negative bacteria.
  Evidence for the pathway: by sequence model
